Causal activity model. Organism: Saccharomyces cerevisiae S288C.

Other statements:
- CAP2 (located in cellular bud neck contractile ring) [direct assay: PMID 36729023]

Gene products: CAP2

Model: CAP2 localizes to the cytokinetic contractile ring